Protein lipoylation via endogenous pathway in Alkaliphilus metalliredigens (strain QYMF)

Class: Protein modification

Sub-pathway: protein N(6)-(lipoyl)lysine from octanoyl-[acyl-carrier-protein]
Step 1 of 2: Octanoyltransferase, gene lipB (Amet_4426), UniProt A6TWD0, EC 2.3.1.181
  octanoyl-[ACP] + L-lysyl-[protein] = N(6)-octanoyl-L-lysyl-[protein] + holo-[ACP] + H(+) [RHEA:17665]
  Location: Cytoplasm
  Evidence for the pathway: by sequence model
Step 2 of 2: Lipoyl synthase, gene lipA (Amet_4425), UniProt A6TWC9, EC 2.8.1.8
  [[Fe-S] cluster scaffold protein carrying a second [4Fe-4S](2+) cluster] + N(6)-octanoyl-L-lysyl-[protein] + 2 oxidized [2Fe-2S]-[ferredoxin] + 2 S-adenosyl-L-methionine + 4 H(+) = [[Fe-S] cluster scaffold protein] + N(6)-[(R)-dihydrolipoyl]-L-lysyl-[protein] + 4 Fe(3+) + 2 hydrogen sulfide + 2 5'-deoxyadenosine + 2 L-methionine + 2 reduced [2Fe-2S]-[ferredoxin] [RHEA:16585]
  Cofactors: [4Fe-4S] cluster
  Location: Cytoplasm
  Function: Catalyzes the radical-mediated insertion of two sulfur atoms into the C-6 and C-8 positions of the octanoyl moiety bound to the lipoyl domains of lipoate-dependent enzymes, thereby converting the octanoylated domains into lipoylated derivatives.
  Evidence for the pathway: by sequence model
